Automatic matches of the figure's words to Homo sapiens gene names (unchecked): IRAK1, MYD88, CD44, IL1B, IL1R1, B4GALT1, PTGS2, FUT7, TLR2, ICAM1, TNFAIP6, NDST1, LTB4R, CYP19A1, PLAUR, FCAR, CSF2, FPR1, ALOX5, PTGES, PTGER3, PTGIR

Caption: A gene program of neutrophil recruitment and tissue injury based on gene expression and in vitro data. Molecules in black text represent those added to the pathway based on microarray data, while molecules/genes in blue text have supportive inmmunohistochemical and/or in vitro data. Immune complexes and/or mycobacterial components may activate FcRs and TLRs to induce pro-inflammatory cytokines such as IL-8 and IL-1β. IL-1β in combination with IFN-γ induce E-selectin expression on endothelial cells, resulting in the first step of neutrophil recruitment, adhesion and rolling along the endothelial wall. These steps are inhibited by thalidomide. Neutrophil interaction with ICAM-1 as well as other integrin-mediated activators results in arrest and activation. Glycosaminoglycans such as heparan sulfate and extracellular proteins such as plasminogen activator inhibitor 1 promote the presentation of chemokines such as IL-8 on the surface of the endothelium to mediate neutrophil activation and chemotaxis, inhibited by secretory component. As part of the innate immune response to microbial infection, the local recruitment of neutrophils may lead to tissue injury as host defense pathways are executed.
Paper: Integrated pathways for neutrophil recruitment and inflammation in leprosy. Delphine J. Lee, et al. J Infect Dis. ;201(4):558-569. PMC2811231, Figure 7
Pathway figure: Gene program of neutrophil recruitment and tissue injury based on gene expression and in vitro data
